Possible Homo sapiens genes, matched automatically to the figure's text: CDH1, CTNNB1, LRP5, LRP6, APC, TWIST1

Caption: Activation or silencing of WNT signaling pathway in the presence or absence of WNT ligands 1. Absence of Wnt ligand: In the absence of WNT ligands, the “destruction complex” continues to function and binds to cytoplasmic β-catenin. The rupture complex is mainly composed of Axin, APC, CK1, and GSK3β. The main role of this complex is to phosphorylate cytoplasmic β-catenin, thereby promoting its degradation. In the “destruction complex”, Axin acts as a scaffolding protein, responsible for assembling other proteins. APC regulates the phosphorylation and binding of β-catenin, and GSK3β and CK1 phosphorylate β-catenin. Phosphorylated β-catenin is ubiquitinated and then degraded by the proteasome. The continuous degradation of β-catenin leads to the inability of β-catenin to accumulate in the cytoplasm, preventing it from entering the nucleus to bind to the TCF/LEF transcription factor. In the absence of β-catenin, Groucho binds to TCF/LEF and hinders the transcriptional activation of genes, thus inhibiting the expression of Wnt target genes. FoxO1 and FoxO3 can competitively bind to β-catenin, and this binding prevents the binding of β-catenin to TCF/LEF, thus affecting the downstream of Wnt signaling. Klotho can bind to Wnt (not β-catenin) to block Wnt-triggered β-catenin activation and nuclear translocation. 2. Presence of Wnt signal ligand Binding of Wnt ligands to Frizzled (Fz) and co-receptors LRP5/6 on the cell membrane surface activates Dishevelled (Dsh/DVL) proteins, which inhibit the activity of the “destruction complex”. Axin binds to phosphorylated LRP5/6 and forms a signalling complex that prevents the assembly of the β-catenin destruction complex. GSK3β activity is inhibited, and β-catenin is no longer phosphorylated and degraded, thus accumulating in the cytoplasm. The stabilised β-catenin gradually accumulates and is transferred to the nucleus, where β-catenin binds to TCF/LEF transcription factors to form a transcriptional activation complex, which initiates the expression of Wnt target genes, such as Snail, MMP-7, Twistl, FN1, WISPI, c-Myc, Cyclin D1, Axin2 and LEF1.3 Aberrant activation of the Wnt signaling pathway Aberrant activation of Snail1 inhibits the expression of E-cadherin, and MMP-7, with its proteolytic activity, is able to degrade E-cadherin. E-cadherin and β-catenin form a complex on the cell membrane to maintain the membrane localization of β-catenin. When E-cadherin is degraded, β-catenin, which was originally bound to E-cadherin, is released and accumulates in the cytoplasm. β-Catenin translocates into the nucleus and binds to TCF/LEF transcription factor to initiate the expression of Wnt target gene
Paper: Cross-talk of renal cells through WNT signal transduction in the development of fibrotic kidneys. Yuhong Chen, et al. Front Cell Dev Biol. 2024;12(NA). PMC11860889, F1
Pathway figure: Activation or silencing of WNT signaling pathway in the presence or absence of WNT ligands 1
